OptFlux repository model iCyh755: Purine metabolism
Organism: an organism that the file does not name
53 reactions and 45 genes.
The model file names no subsystems; reactions are grouped by the subsystem or pathway that their identifiers have in BiGG, VMH, KEGG or MetaCyc, so a group may be only a fragment of its pathway.

- ATP + AMP <=> 2 ADP in the cytosol. ATP:AMP phosphotransferase (EC 2.7.4.3), encoded by Cyan8802_0230.
- H2O + AMP => H+ + Phosphate + Adenosine in the cytosol. 5'-nucleotidase (AMP) (EC 3.1.3.5), encoded by Cyan8802_0854.
- H2O + H+ + Adenosine => NH3 + Inosine in the cytosol. Adenosine aminohydrolase (EC 3.5.4.4), encoded by Cyan8802_4252.
- H2O + Adenosine => Adenine + D-Ribose in the cytosol. Adenosine ribohydrolase (EC 3.2.2.1), no gene assigned.
- Adenine + PRPP => PPi + AMP in the cytosol. AMP:pyrophosphate phosphoribosyltransferase (EC 2.4.2.7), encoded by Cyan8802_4396.
- ATP + GDP <=> ADP + GTP in the cytosol. ATP:nucleoside-diphosphate phosphatransferase (EC 2.7.4.6), encoded by Cyan8802_2250.
- H2O + GTP => H+ + Phosphate + GDP in the cytosol. GTP phosphohydrolase (vesicle-releasing) (EC 3.6.5.3), encoded by Cyan8802_0796 and Cyan8802_1365 and Cyan8802_1561 and Cyan8802_1562 and Cyan8802_1396.
- H2O + GTP => H+ + PPi + GMP in the cytosol. Guanosine 5'-triphosphate pyrophosphohydrolase (EC 3.6.1.19), encoded by Cyan8802_0194.
- ATP + GMP => ADP + GDP in the cytosol. ATP:(d)GMP phosphotransferase (EC 2.7.4.8), encoded by Cyan8802_0190.
- H2O + GMP => H+ + Phosphate + Guanosine in the cytosol. 5'-nucleotidase (GMP) (EC 3.1.3.5), encoded by Cyan8802_0854.
- ATP + GTP => AMP + Guanosine 5'-triphosphate,3'-diphosphate in the cytosol. ATP:GTP 3'-pyrophosphotransferase (EC 2.7.6.5), encoded by Cyan8802_1459.
- H2O + Guanosine 5'-triphosphate,3'-diphosphate <=> H+ + Phosphate + Guanosine 3',5'-bis(diphosphate) in the cytosol. Guanosine 3'-diphosphate 5'-triphosphate 5'-phosphohydrolase (EC 3.6.1.11, 3.6.1.40), encoded by Cyan8802_3712.
- H2O + Guanosine 3',5'-bis(diphosphate) => PPi + GDP in the cytosol. Guanosine-3',5'-bis(diphosphate) 3'-pyrophosphohydrolase (EC 3.1.7.2), encoded by Cyan8802_1459.
- H2O + ADPribose => 2 H+ + AMP + ribose-5-phosphate in the cytosol. ADPribose ribophosphohydrolase (EC 3.6.1.13), encoded by Cyan8802_1466 or Cyan8802_3464.
- H2O + L-Glutamine + PRPP => L-Glutamate + PPi + 5-Phosphoribosylamine in the cytosol. 5-Phosphoribosylamine:pyrophosphate phosphoribosyltransferase (EC 2.4.2.14), encoded by Cyan8802_4217.
- ATP + Glycine + 5-Phosphoribosylamine => H+ + ADP + Phosphate + GAR in the cytosol. 5-Phospho-D-ribosylamine:glycine ligase (ADP-forming) (EC 6.3.4.13), encoded by Cyan8802_4039.
- 10-Formyltetrahydrofolate + GAR <=> H+ + Tetrahydrofolate + N-Formyl-GAR in the cytosol. 10-Formyltetrahydrofolate:5'-phosphoribosylglycinamide (EC 2.1.2.2), encoded by Cyan8802_1129.
- 10-Formyltetrahydrofolate + AICAR <=> Tetrahydrofolate + FAICAR in the cytosol. 10-Formyltetrahydrofolate:5'-phosphoribosyl-5-amino-4- (EC 2.1.2.3), encoded by Cyan8802_1344.
- H2O + IMP <=> FAICAR in the cytosol. IMP 1,2-hydrolase (decyclizing) (EC 3.5.4.10), encoded by Cyan8802_1344.
- H2O + ATP + L-Glutamine + N-Formyl-GAR => L-Glutamate + H+ + ADP + Phosphate + 5'-Phosphoribosylformylglycinamidine in the cytosol. 5'-Phosphoribosylformylglycinamide:L-glutamine amido-ligase (EC 6.3.5.3), encoded by Cyan8802_3742 and Cyan8802_4176 and Cyan8802_4175.
- ATP + 5'-Phosphoribosylformylglycinamidine => H+ + ADP + Phosphate + AIR in the cytosol. 2-(Formamido)-N1-(5-phosphoribosyl)acetamidine cyclo-ligase (EC 6.3.3.1), encoded by Cyan8802_2617.
- H2O + IMP => H+ + Phosphate + Inosine in the cytosol. 5'-nucleotidase (IMP) (EC 3.1.3.5), encoded by Cyan8802_0854.
- H2O + NAD + IMP => NADH + H+ + XMP in the cytosol. IMP:NAD+ oxidoreductase (EC 1.1.1.205), encoded by Cyan8802_0372.
- NH3 + ATP + XMP => H+ + PPi + AMP + GMP in the cytosol. Xanthosine-5'-phosphate:ammonia ligase (AMP-forming) (EC 6.3.5.2), encoded by Cyan8802_0722.
- H2O + ATP + L-Glutamine + XMP => L-Glutamate + H+ + PPi + AMP + GMP in the cytosol. Xanthosine-5'-phosphate:L-glutamine amido-ligase (AMP-forming) (EC 6.3.5.2), encoded by Cyan8802_0722.
- H2O + XMP => H+ + Phosphate + Xanthosine in the cytosol. 5'-nucleotidase (XMP) (EC 3.1.3.5), encoded by Cyan8802_0854.
- L-Aspartate + GTP + IMP => 2 H+ + Phosphate + GDP + Adenylosuccinate in the cytosol. IMP:L-aspartate ligase (GDP-forming) (EC 6.3.4.4), encoded by Cyan8802_0735.
- Adenylosuccinate <=> AMP + Fumarate in the cytosol. N6-(1,2-Dicarboxyethyl)AMP AMP-lyase (EC 4.3.2.2), encoded by Cyan8802_2587.
- SAICAR <=> Fumarate + AICAR in the cytosol. 1-(5'-Phosphoribosyl)-5-amino-4-(N-succinocarboxamide)-imidazole (EC 4.3.2.2), encoded by Cyan8802_2587.
- ATP + Formate + AICAR => ADP + Phosphate + FAICAR in the cytosol. 5-formaminoimidazole-4-carboxamide-1-beta-D-ribofuranosyl (EC 6.3.4.-), encoded by Cyan8802_0180.
- PRPP + Guanine => PPi + GMP in the cytosol. GMP:pyrophosphate phosphoribosyltransferase (EC 2.4.2.7), encoded by Cyan8802_4396.
- ATP + dAMP <=> ADP + dADP in the cytosol. ATP:AMP phosphotransferase (EC 2.7.4.11), encoded by Cyan8802_0230.
- ATP + dADP <=> ADP + dATP in the cytosol. ATP:nucleoside-diphosphate phosphatransferase (EC 2.7.4.6), encoded by Cyan8802_2250.
- H2O + dAMP => H+ + Phosphate + Deoxyadenosine in the cytosol. 5'-nucleotidase (dAMP) (EC 3.1.3.5), encoded by Cyan8802_0854.
- H2O + H+ + Deoxyadenosine => NH3 + Deoxyinosine in the cytosol. Deoxyadenosine aminohydrolase (EC 3.5.4.4), encoded by Cyan8802_4252.
- ATP + dIDP <=> ADP + dITP in the cytosol. ATP:nucleoside-diphosphate phosphatransferase (EC 2.7.4.6), encoded by Cyan8802_2250.
- L-Aspartate + ATP + 5'-Phosphoribosyl-4-carboxy-5-aminoimidazole <=> H+ + ADP + Phosphate + SAICAR in the cytosol. 1-(5-Phosphoribosyl)-5-amino-4-carboxyimidazole:L-aspartate ligase (EC 6.3.2.6), encoded by Cyan8802_0363.
- ADP + trdrd => H2O + trdox + dADP in the cytosol. Ribonucleotide reductase: ADP (EC 1.17.4.1), encoded by Cyan8802_4359 and Cyan8802_4366.
- GDP + trdrd => H2O + trdox + dGDP in the cytosol. Ribonucleotide reductase: GDP (EC 1.17.4.1), encoded by Cyan8802_4359 and Cyan8802_4366.
- ATP + dGDP <=> ADP + dGTP in the cytosol. ATP:nucleoside-diphosphate phosphatransferase (EC 2.7.4.6), encoded by Cyan8802_2250.
- H2O + dGTP => H+ + PPi + dGMP in the cytosol. 2'-Deoxyguanosine 5'-triphosphate pyrophosphohydrolase (EC 3.6.1.19), encoded by Cyan8802_0194.
- H2O + dGMP => H+ + Phosphate + Deoxyguanosine in the cytosol. 5'-nucleotidase (dGMP) (EC 3.1.3.5), encoded by Cyan8802_0854.
- ATP + dGMP <=> ADP + dGDP in the cytosol. ATP:(d)GMP phosphotransferase (EC 2.7.4.8), encoded by Cyan8802_0190.
- ATP + ADP => H+ + Phosphate + AppppA in the cytosol. ADP:ATP adenylyltransferase (EC 2.7.7.53), encoded by Cyan8802_4119.
- H2O + ATP => H+ + PPi + AMP in the cytosol. ATP pyrophosphohydrolase (EC 3.6.1.8), encoded by Cyan8802_0194.
- H2O + ATP => H+ + ADP + Phosphate in the cytosol. ATP phosphohydrolase (protein-secreting) (EC 3.6.3.3), encoded by Cyan8802_1577 or Cyan8802_2495.
- GTP => PPi + cGMP in the cytosol. GTP pyrophosphate-lyase (cyclizing) (EC 4.6.1.1), encoded by Cyan8802_2106 or Cyan8802_2106 or Cyan8802_4274 or Cyan8802_4274 or Cyan8802_1295 or Cyan8802_3561.
- ATP => PPi + cAMP in the cytosol. ATP pyrophosphate-lyase (cyclizing) (EC 4.6.1.1), encoded by Cyan8802_2106 or Cyan8802_2106 or Cyan8802_4274 or Cyan8802_4274 or Cyan8802_1295 or Cyan8802_3561.
- H+ + 5'-Phosphoribosyl-4-carboxy-5-aminoimidazole => CO2 + AIR in the cytosol. 1-(5-Phospho-D-ribosyl)-5-amino-4-imidazolecarboxylate carboxy-lyase (EC 4.1.1.21), encoded by (Cyan8802_2954) and (Cyan8802_0591).
- NH3 + ATP + CO2 <=> H+ + ADP + Carbamoylphosphate in the cytosol. ATP:carbamate phosphotransferase (EC 2.7.2.2), encoded by Cyan8802_2409.
- ATP + APS => H+ + ADP + 3-phosphoadenylylsulfate in the cytosol. ATP:adenylylsulfate 3'-phosphotransferase (EC 2.7.1.25), encoded by Cyan8802_4040.
- H+ + ATP + Sulfate => PPi + APS in the cytosol. ATP:sulfate adenylyltransferase (EC 2.7.7.4), encoded by Cyan8802_0573 and Cyan8802_2286.
- ATP + APS => AppppA + Sulfate in the cytosol. APS:ATP adenylyltransferase (EC 2.7.7.53), encoded by Cyan8802_4119.